MNXR174599: Mg2+-ATPase

Reaction: H(+) [side 1] + 1-(9Z-hexadecenoyl)-2-(9Z,12Z,15Z-octadecatrienoyl)-sn-glycero-3-phospho-L-serine [side 2] + ADP [side 1] + phosphate [side 1] = 1-(9Z-hexadecenoyl)-2-(9Z,12Z,15Z-octadecatrienoyl)-sn-glycero-3-phospho-L-serine [side 1] + ATP [side 1] + H2O [side 1]
Mass and charge balanced. Transport between compartments.
Compounds:
- H(+) (MNXM1; mnx:PROTON), H, charge 1, SMILES [H+]
- 1-(9Z-hexadecenoyl)-2-(9Z,12Z,15Z-octadecatrienoyl)-sn-glycero-3-phospho-L-serine (MNXM32518; slm:000005249), C40H69NO10P, charge -1, SMILES CC/C=C\C/C=C\C/C=C\CCCCCCCC(=O)O[C@H](COC(=O)CCCCCCC/C=C\CCCCCC)COP(=O)([O-])OC[C@H]([NH3+])C(=O)[O-]
- ADP (MNXM40333; chebi:456216), C10H12N5O10P2, charge -3, SMILES NC1=NC=NC2=C1N=CN2[C@@H]1O[C@H](COP(=O)([O-])OP(=O)([O-])[O-])[C@@H](O)[C@H]1O
- phosphate (MNXM9; chebi:43474), HO4P, charge -2, SMILES [H]OP(=O)([O-])[O-]
- ATP (MNXM3; chebi:30616), C10H12N5O13P3, charge -4, SMILES NC1=NC=NC2=C1N=CN2[C@@H]1O[C@H](COP(=O)([O-])OP(=O)([O-])OP(=O)([O-])[O-])[C@@H](O)[C@H]1O
- H2O (WATER; mnx:WATER), H2O, charge 0, SMILES [H]O[H]
EC numbers: 3.6.3.1 (Transferred entry: 7.6.2.1)

The same reaction in each source database:
- ModelSEED rxn18272 (Mg2+-ATPase; 3.6.3.1-RXN.ce.metaexp.CPD-8335_CPD-8335; ATP phosphohydrolase (phospholipid-flipping); aminophospholipid-transporting ATPase; flippase; phospholipid-translocating ATPase): H2O [inside] + ATP [inside] + 1-(9Z-hexadecenoyl)-2-(9Z,12Z,15Z-octadecatrienoyl)-sn-glycero-3-phosphoserine [inside] = ADP [inside] + Phosphate [inside] + H+ [inside] + 1-(9Z-hexadecenoyl)-2-(9Z,12Z,15Z-octadecatrienoyl)-sn-glycero-3-phosphoserine [outside]
